Organism: Homo sapiens
Source: DisGeNet, disease

Members (4):
1. ATP13A2, CLN3, CLN6, TPP1

Category: Late-Infantile Neuronal Ceroid Lipfuscinosis